Caption: Proposed STX biosynthetic pathway. (A) Three phases of STX biosynthesis. (B) Proposed SxtA reactions.
Paper: Chemistry of a unique polyketide-like synthase. Stephanie W. Chun, et al. J Am Chem Soc. 2018 Feb 21;140(7):2430-2433. PMC6019279, F1
Pathway figure: Proposed STX biosynthetic pathway
